In silico and in vivo analyses reveal key metabolic pathways enabling the fermentative utilization of glycerol in Escherichia coli
In silico and in vivo analyses reveal key metabolic pathways enabling the fermentative utilization of glycerol in Escherichia coli . James M. Clomburg, et al. Microb Biotechnol. 2022 Jan;15(1):289-304. PMC8719807, F7

Updated metabolic model for fermentative glycerol metabolism in E. coli via complementary 1,2‐PDO‐ or H2‐dependent modes operating in a pH‐dependent manner. Under alkaline conditions, H2‐dependent mode operates in which HYD‐mediated proton reduction to H2 is directly coupled to the menaquinol‐generating GlpK‐GlpABC pathway, which also serves as a PEP‐independent glycerol dissimilation pathway to alleviate stoichiometric constraints resulting from the essential GldA‐DhaKLM pathway (Purple shading). Under acidic conditions, the 1,2‐PDO‐dependent mode exclusively utilizes GldA‐DhaKLM for glycerol dissimilation requiring PEP synthetase to regenerate PEP (Orange shading). Other relevant reactions are represented by the enzyme(s) catalysing each step. Dashed lines illustrate multiple reaction steps. Abbreviations: α‐KG, α‐ketoglutarate; see Fig. for remaining list of abbreviations.
